MNXR95749: Aldehyde dehydrogenase (acetaldehyde, NAD)

Reaction: NADH + 2 H(+) + acetate = acetaldehyde + NAD(+) + H2O
Mass and charge balanced.
Compounds:
- NADH (MNXM10; chebi:57945), C21H27N7O14P2, charge -2, SMILES NC(=O)C1=CN([C@@H]2O[C@H](COP(=O)([O-])OP(=O)([O-])OC[C@H]3O[C@@H](N4C=NC5=C4N=CN=C5N)[C@H](O)[C@@H]3O)[C@@H](O)[C@H]2O)C=CC1
- H(+) (MNXM1; mnx:PROTON), H, charge 1, SMILES [H+]
- acetate (MNXM26; chebi:30089), C2H3O2, charge -1, SMILES CC(=O)[O-]
- acetaldehyde (MNXM75; chebi:15343), C2H4O, charge 0, SMILES CC=O
- NAD(+) (MNXM8; chebi:57540), C21H26N7O14P2, charge -1, SMILES NC(=O)C1=CC=C[N+]([C@@H]2O[C@H](COP(=O)([O-])OP(=O)([O-])OC[C@H]3O[C@@H](N4C=NC5=C4N=CN=C5N)[C@H](O)[C@@H]3O)[C@@H](O)[C@H]2O)=C1
- H2O (WATER; mnx:WATER), H2O, charge 0, SMILES [H]O[H]
EC numbers: 1.2.1; 1.2.1.19 (aminobutyraldehyde dehydrogenase); 1.2.1.24 (succinate-semialdehyde dehydrogenase (NAD(+))); 1.2.1.3 (aldehyde dehydrogenase (NAD(+))); 1.2.1.31 (L-aminoadipate-semialdehyde dehydrogenase); 1.2.1.36 (retinal dehydrogenase); 1.2.1.48 (long-chain-aldehyde dehydrogenase); 1.2.1.5 (aldehyde dehydrogenase [NAD(P)(+)]); 1.2.1.69 (fluoroacetaldehyde dehydrogenase); 1.2.1.88 (L-glutamate gamma-semialdehyde dehydrogenase)

The same reaction in each source database:
- BiGG ALDD2x (Aldehyde dehydrogenase (acetaldehyde, NAD)): Acetate + 2 H+ + Nicotinamide adenine dinucleotide - reduced = Acetaldehyde + H2O H2O + Nicotinamide adenine dinucleotide
- BiGG ALDD2xm (Aldehyde dehydrogenase acetylaldehyde NAD mitochondrial): Acetate + 2 H+ + Nicotinamide adenine dinucleotide - reduced = Acetaldehyde + H2O H2O + Nicotinamide adenine dinucleotide
- KEGG R00710 (acetaldehyde:NAD+ oxidoreductase): Acetaldehyde + NAD+ + H2O <=> Acetate + NADH + H+
- MetaCyc RXN66-3: acetaldehyde + H2O + NAD+ => acetate + NADH + 2 H+
- Rhea 25294: acetaldehyde + NAD(+) + H2O = acetate + NADH + 2 H(+)
- SABIO-RK 544: NAD+ + H2O + Acetaldehyde = NADH + H+ + Acetate
- ModelSEED rxn00506 (Acetaldehyde:NAD+ oxidoreductase; Aldehyde dehydrogenase [NAD(P)+] 1; Potassium-activated aldehyde dehydrogenase; R00710; acetaldehyde dehydrogenase (NAD+); aldehyde dehydrogenase (acetaldehyde, NAD); aldehyde dehydrogenase (acetylaldehyde, NAD); aldehyde dehydrogenase, putative (ALDH)): H2O + NAD + Acetaldehyde = NADH + Acetate + 2 H+
- ModelSEED rxn19123 (acetaldehyde dehydrogenase (NAD+); Acetaldehyde:NAD+ oxidoreductase; Aldehyde dehydrogenase [NAD(P)+] 1; Potassium-activated aldehyde dehydrogenase; RXN66-3.m; aldehyde dehydrogenase (acetaldehyde, NAD); aldehyde dehydrogenase (acetylaldehyde, NAD); aldehyde dehydrogenase, putative (ALDH)): H2O + NAD + Acetaldehyde = NADH + Acetate + 2 H+
- ModelSEED rxn31362 (aldehyde dehydrogenase, putative (ALDH); Acetaldehyde:NAD+ oxidoreductase; Aldehyde dehydrogenase [NAD(P)+] 1; Potassium-activated aldehyde dehydrogenase; R_R00710N_p; acetaldehyde dehydrogenase (NAD+); aldehyde dehydrogenase (acetaldehyde, NAD); aldehyde dehydrogenase (acetylaldehyde, NAD)): H2O + NAD + Acetaldehyde = NADH + Acetate + 2 H+
- VMH ALDD2x: Water + Nicotinamide adenine dinucleotide + Acetaldehyde => 2 h + Nicotinamide adenine dinucleotide - reduced + Acetate
- VMH ALDD2xm: Water + Nicotinamide adenine dinucleotide + Acetaldehyde => 2 h + Nicotinamide adenine dinucleotide - reduced + Acetate
